yfjR
Bacillus subtilis 168, DBTBS 4.1

Genes
Genes Synonyms Direction Genome position Function COG ID
yfjR
- 870388..871248 COG2084I

Operon evidence: Genome analysis
Reference: Ogura M, et al. (2010)

Promoters

Binding factor Regulation Location Absolute position Binding seq.(cis-element) Experimental evidence
YclJ Positive -130:-100 871280..871310 ATCGCTATGCATATTCTGTTCATATTGTTTA Ogura M, et al. (2010): HM GS OV DB

Terminator

Terminator sequence Absolute position Position from stop codon Free energy [kcal/mol] Downstream of
GTATAAAATAAAGAAAAGCCTCTCCGTTTAAGGAGAGGTCTTTCTCTTTTACAAA
                 >>>>>>>>      <<<<<<<<
870360..870381
7..28
-16.8
yfjR
